Pathway figure: The carotenoid metabolic/catabolic pathway (modified from Vranova )
Paper: The carotenoid biosynthetic and catabolic genes in wheat and their association with yellow pigments. Pasqualina Colasuonno, et al. BMC Genomics. 2017;18:122. PMC5286776, F1

Caption: The carotenoid metabolic/catabolic pathway (modified from Vranova [])
